A compound

[Properties]
  Formula: C4H9NO3
  Exact mass: 119.0582
  Mol weight: 119.12

[Reactions]
  5,10-Methylenetetrahydrofolate + D-Alanine + H2O <=> Tetrahydrofolate + this compound (R01225, EC 2.1.2.7)

This compound is 2-Methylserine.
KEGG compound C02115

[Cross-references]
  CAS: 5424-29-3
  PubChem: 5195
  ChEBI: 17799 74819
  NIKKAJI: J220.018J J35.792H
